OSH6 (SGD:S000001711)
Organism: Saccharomyces cerevisiae S288C
Type: Gene Ontology causal activity model

Annotated activities:
- OSH6 has lipid binding [PMID 20008566]
- OSH6 acts in endocytosis [PMID 15173322]
- OSH6 acts in sterol homeostasis [PMID 16156791]
- OSH6 acts in exocytosis [PMID 17004323]
- OSH6 acts in piecemeal microautophagy of the nucleus [PMID 15367582]
- OSH6 acts in sterol metabolic process [PMID 16096648]
- OSH6 acts in maintenance of cell polarity [PMID 17004323]
- OSH6 acts in sterol transport [PMID 16585271]
- OSH6 has phosphatidic acid binding [PMID 16156791]
- OSH6 has phosphatidylinositol-3,4-bisphosphate binding [PMID 16156791]
- OSH6 has phosphatidylinositol-3,5-bisphosphate binding [PMID 16156791]
- OSH6 has phosphatidylinositol-4-phosphate binding [PMID 16156791]
- OSH6 has phosphatidylinositol-5-phosphate binding [PMID 16156791]
- OSH6 has phosphatidylserine binding [PMID 23934110]
- OSH6 has phosphatidylserine-phosphatidylinositol-4-phosphate exchange activity; input 1-phosphatidyl-1D-myo-inositol 4-phosphate(3-); input 3-sn-phosphatidyl-L-serine(1-); occurs in endoplasmic reticulum-plasma membrane contact site; output 1-phosphatidyl-1D-myo-inositol 4-phosphate(3-); output 3-sn-phosphatidyl-L-serine(1-); part of intermembrane phospholipid transfer [PMID 23934110, PMID 26206936]
- OSH6 has sterol transfer activity [PMID 29487131]
Other statements:
- OSH6 (located in cortical endoplasmic reticulum) [PMID 20008566]
- OSH6 (located in cytoplasm) [PMID 16096648]